EC 4.1.1.25: tyrosine decarboxylase (BRENDA) (part 2 of 3)
Reaction: L-tyrosine = tyramine + CO2

Protein in Enterococcus faecalis: studied in [Allenmark 1978, Phan 1983, Chapple 1986, Pamuk 1989, Komprda 2008, Torriani 2008, Pessione 2009]; tyrDC (Q8KXD2) [Liu 2014]; tdc (Q838D6) [Perez 2017]
Natural substrates and products in Enterococcus faecalis: L-Tyrosine -> Tyramine + CO2 [Perez 2017]
Substrates and products in Enterococcus faecalis: L-Tyr -> Tyramine + CO2 [Allenmark 1978, Phan 1983, Chapple 1986, Pamuk 1989]; L-Tyrosine -> Tyramine + CO2 [Komprda 2008, Torriani 2008, Pessione 2009]; L-phenylalanine -> beta-phenylethylamine + CO2 (L-phenylalanine is decarboxylated to beta-phenylethylamine (10% yield) only when tyrosine is completely depleted) [Pessione 2009]; L-phenylalanine -> beta-phenylethylamine + CO2 [Liu 2014]; L-Tyrosine -> Tyramine + CO2 (preferred substrate) [Liu 2014]
Cofactors in Enterococcus faecalis: pyridoxal 5'-phosphate (cofactor) [Phan 1983]; pyridoxal 5'-phosphate [Chapple 1986, Komprda 2008, Torriani 2008, Perez 2017]
Inhibitors (-) in Enterococcus faecalis: alpha-Fluoromethyl(3,4-dihydroxyphenyl)alanine [Chapple 1986]; alpha-Fluoromethyltyrosine [Chapple 1986]; Gly (weak) [Pamuk 1989]; NaCl (decarboxylation of substrate phenylalanine is inhibited increasing concentrations of NaCl, no inhibition for substrate tyrosine) [Liu 2014]
KM in Enterococcus faecalis: 0.355 mM for L-Tyr [Phan 1983]; 1.5 mM for L-Tyr [Pamuk 1989]
Specific activity in Enterococcus faecalis: highly sensitive and rapid spectrophotometric assay [Phan 1983]; the pCO2 electrode is a good tool for kinetic studies [Pamuk 1989]
Function in Enterococcus faecalis: malfunction (the tyrosine modulation over AGDI route is not observed in the mutant 1tdc strain) [Perez 2017]; metabolism (relationship among tyrosine decarboxylase and agmatine deiminase pathways in Enterococcus faecalis, the tdc cluster is involved in the tyrosine induction of putrescine biosynthesis, overview) [Perez 2017]; physiological function (Enterococci are considered mainly responsible for the undesirable accumulation of the biogenic amines tyramine and putrescine in cheeses, especially by Enterococcus faecalis. The consumption of foods with high concentrations of tyramine can cause intoxications. Tyramine shows cytotoxicity in vitro and produces necrosis in intestinal cells. Tyramine shows a cytotoxic synergistic effect with histamine, which is also a common biogenic amine in cheeses. Tyramine is formed by the decarboxylation of the amino acid tyrosine, by the tyrosine decarboxylase (TDC) route encoded in the tdc cluster. Tyrosine exerts a role in the maintaining of the pH homeostasis in Enterococcus faecalis. Putrescine is formed from agmatine by the agmatine deiminase (AGDI, EC 3.5.3.12) pathway encoded in the agdi cluster. Tyrosine and agmatine transcriptionally regulate the tdc and agdi clusters. Possible coregulation among TDC and AGDI pathways in Enterococcus faecalis, overview. In the presence of agmatine, a positive correlation between putrescine biosynthesis and the tyrosine concentration occurs, tyrosine induces the transcription of putrescine biosynthesis genes and upregulates pathways involved in cell growth, e.g. the PaguB promoter of agdi catabolic genes. AguR, the transcriptional regulator of agdi, is implicated in interaction among the two clusters. The production of putrescine increases with tyrosine concentration) [Perez 2017]
Expression in Enterococcus faecalis: up-regulated (tdc and agdi cluster genes are induced by tyrosine addition, overview) [Perez 2017]
Localisation in Enterococcus faecalis: membrane [Pessione 2009]
Variants in Enterococcus faecalis: construction of enzyme knockout mutant strain V583 DELTAtdc, a non-tyramine-producing mutant that lacks the decarboxylase genes cluster. Gene expression of aguA gene is measured by quantitative RT-PCR in cultures of the wild-type and DELTAtdc knockout mutant strains [Perez 2017]
Subunits in Enterococcus faecalis: x * 70053, calculated [Liu 2014]
Molecular weight in Enterococcus faecalis: 70010 Da (MALDI TOF mass spectrometry) [Pessione 2009]; 70053 Da (x * 70053, calculated) [Liu 2014]
pH optimum in Enterococcus faecalis: 5.5 [Liu 2014]
Temperature optimum in Enterococcus faecalis: 25 °C [Liu 2014]
pI in Enterococcus faecalis: 5 (isoelectric focusing) [Pessione 2009]
Cloning in Enterococcus faecalis: expression in Escherichia coli [Liu 2014]; gene tdcA, genetic organization [Perez 2017]
Names used in Enterococcus faecalis: TDC [Pessione 2009, Perez 2017]; tdcA [Perez 2017]; tyrosine decarboxylase [Perez 2017]

Protein in Thalictrum rugosum: studied in [Gugler 1988, Marques 1988a, Marques 1988b]; meadow rue [Facchini 2000]
Natural substrates and products in Thalictrum rugosum: L-Tyr -> ? (inducible in late exponential and early stationary growth phases, induced by treatment with yeast glucan elicitor, may be a key enzyme between primary and secondary metabolisms in the biosynthesis of norlaudanosoline-derived alkaloids) [Gugler 1988]; L-Tyr -> ? (induced with a yeast polysaccharide preparation, elicitor) [Marques 1988a]; L-Tyrosine -> Tyramine + CO2 [Facchini 2000]
Substrates and products in Thalictrum rugosum: L-Tyr -> Tyramine + CO2 [Gugler 1988, Marques 1988a, Marques 1988b]; L-3,4-Dihydroxyphenylalanine -> Dopamine + CO2 (at 74% of the activity with L-Tyr) [Marques 1988b]; L-Dopa -> dopamine + CO2 [Facchini 2000]; exclusive substrate specificity for L-amino acids with either indole or phenol side chains, but not both, inactive toward L-phenylalanine and L-tryptophan [Facchini 2000]
Cofactors in Thalictrum rugosum: pyridoxal 5'-phosphate (the enzyme is dependent on exogenously supplied pyridoxal 5'-phosphate) [Marques 1988b]; pyridoxal 5'-phosphate [Facchini 2000]
KM in Thalictrum rugosum: 0.24 mM for L-3,4-dihydroxyphenylalanine [Marques 1988b]; 0.27 mM for L-Tyr [Marques 1988b]; 0.25 mM for L-Dopa (no details of experimental conditions given) [Facchini 2000]; 0.27 mM for L-tyrosine (no details of experimental conditions given) [Facchini 2000]
Specific activity in Thalictrum rugosum: 0.18 µmol/min/mg [Marques 1988a]
Source tissue in Thalictrum rugosum: cell culture [Gugler 1988, Marques 1988a, Marques 1988b]; cell suspension culture [Gugler 1988, Marques 1988a, Marques 1988b]
Subunits in Thalictrum rugosum: x * 56300, SDS-PAGE [Marques 1988a]; dimer (2 * 56300, SDS-PAGE) [Marques 1988b]; homodimer [Facchini 2000]
Molecular weight in Thalictrum rugosum: 56300 Da (x * 56300, SDS-PAGE) [Marques 1988a]; 56300 Da (2 * 56300, SDS-PAGE) [Marques 1988b]; 90000 Da (native PAGE) [Marques 1988b]; 95000 Da (gel filtration) [Marques 1988b]; 112000 Da [Facchini 2000]
pH optimum in Thalictrum rugosum: 8.4 [Marques 1988b]
pH range in Thalictrum rugosum: 7-9 (pH 7: about 30% of maximal activity, pH 9: about 50% of maximal activity) [Marques 1988b]
Stability in Thalictrum rugosum: stabilized in presence of pyridoxal 5'-phosphate [Marques 1988b]
Application in Thalictrum rugosum: pharmacology (biosynthesis of pharmaceutically important monoterpenoid indole alkaloids) [Facchini 2000]
Names used in Thalictrum rugosum: AADC [Facchini 2000]; L-amino acid decarboxylase [Facchini 2000]; TYDC [Facchini 2000]

Protein in Arabidopsis thaliana: ELI5 (Q8RY79) [Facchini 2000, Lehmann 2009, Torrens-Spence 2013]
Natural substrates and products in Arabidopsis thaliana: L-Tyrosine -> Tyramine + CO2 [Facchini 2000]
Substrates and products in Arabidopsis thaliana: L-Dopa -> dopamine + CO2 [Facchini 2000]; exclusive substrate specificity for L-amino acids with either indole or phenol side chains, but not both, inactive toward L-phenylalanine and L-tryptophan [Facchini 2000]; L-Tyrosine -> Tyramine + CO2 (the recombinant protein refuses all other substrates other than L-tyrosine, suggesting TyrDC to be a specific L-tyrosine decarboxylase) [Lehmann 2009]; L-phenylalanine + H2O -> phenylethylamine + H2O2 (product: reaction of mutant F338Y) [Torrens-Spence 2013]
Cofactors in Arabidopsis thaliana: pyridoxal 5'-phosphate [Facchini 2000]
KM in Arabidopsis thaliana: 0.745 mM for L-tyrosine [Lehmann 2009]; 4.6 mM for L-phenylalanine (mutant F338Y, pH 7., 25°C) [Torrens-Spence 2013]; 5.1 mM for L-phenylalanine (wild-type, pH 7., 25°C) [Torrens-Spence 2013]
Expression in Arabidopsis thaliana: down-regulated (salt stress gives rise to a transient decrease of TyrDC mRNA levels by approximately 50% after 60 min) [Lehmann 2009]; heat and cold stress, as well as stimulation by pathogens trigger no significant alteration of TyrDC transcripts [Lehmann 2009]; up-regulated (TyrDC transcription strongly responds to wounding, TyrDC levels peak within 30 min and transcript levels decline thereafter. TyrDC is rapidly activated by drought stress, reaching maximum levels after 60 min) [Lehmann 2009]
Localisation in Arabidopsis thaliana: cytoplasm [Lehmann 2009]
Variants in Arabidopsis thaliana: F338Y (alteration in the primary activity from decarboxylation/deamination to decarboxylation. Mutant displays a very low activity to tyrosine, i.e. about 5% of its activity to phenylalanine, and strong activity to DOPA) [Torrens-Spence 2013]
Subunits in Arabidopsis thaliana: homotetramer (4 * 65000, SDS-PAGE) [Lehmann 2009]
Molecular weight in Arabidopsis thaliana: 65000 Da (SDS-PAGE) [Lehmann 2009]; 232000 Da (His-tagged enzyme, non-denaturing blue native gel electrophoresis) [Lehmann 2009]
pH optimum in Arabidopsis thaliana: 8.5-9 [Lehmann 2009]
pH range in Arabidopsis thaliana: 8-9.5 [Lehmann 2009]
Temperature optimum in Arabidopsis thaliana: 45-55 °C [Lehmann 2009]
pH stability in Arabidopsis thaliana: 9.5 (at pH values above 9.5 the enzymatic activity rapidly declines) [Lehmann 2009]
Thermal stability in Arabidopsis thaliana: 60 °C (at temperatures above 60°C protein activity sharply declines) [Lehmann 2009]
Cloning in Arabidopsis thaliana: expressed as His-tagged enzyme in Escherichia coli strain M15 [Lehmann 2009]
Purification in Arabidopsis thaliana: Ni2+ agarose column chromatography [Lehmann 2009]
Application in Arabidopsis thaliana: pharmacology (biosynthesis of pharmaceutically important monoterpenoid indole alkaloids) [Facchini 2000]
Names used in Arabidopsis thaliana: AADC [Facchini 2000]; AtTYDC [Facchini 2000]; L-amino acid decarboxylase [Facchini 2000]; TYDC [Facchini 2000]; TyrDC [Lehmann 2009]

Protein in Petroselinum crispum: parsley [Facchini 2000]; parsley, TyrDC-2 [Landtag 2002]; TYRDC-3 (Q06087) (expressed in Solanum tuberosum L. cv. Desiree) [Swiedrych 2004a]; overexpressed in Solanum tuberosum [Swiedrych 2004b]; AAS (Q06086) [Torrens-Spence 2013]
Natural substrates and products in Petroselinum crispum: L-Tyrosine -> Tyramine + CO2 [Facchini 2000, Landtag 2002]; L-Dopa -> dopamine + CO2 (the enzyme is involved in decarboxylation of L-Dopa. L-Dopa decarboxylation activity of tyrosine decarboxylase is differentially regulated in response to stress conditions) [Swiedrych 2004b]
Substrates and products in Petroselinum crispum: L-Dopa -> dopamine + CO2 [Facchini 2000, Swiedrych 2004b]; exclusive substrate specificity for L-amino acids with either indole or phenol side chains, but not both, inactive toward L-phenylalanine and L-tryptophan [Facchini 2000]; L-Dopa -> dopamine + CO2 (recombinant TyrDC-2, 19-28% of the specific activity with tyrosine) [Landtag 2002]; L-Tyrosine -> Tyramine + CO2 (recombinant TyrDC-2, highest specific activity with tyrosine as substrate) [Landtag 2002]; L-Tyrosine -> Tyramine + CO2 [Swiedrych 2004b]; L-tyrosine + H2O -> 4-hydroxyphenylacetaldehyde + CO2 + NH3 (product: enzyme catalyzes decarboxylation and subsequent deamination of substrate) [Torrens-Spence 2013]
Cofactors in Petroselinum crispum: pyridoxal 5'-phosphate [Facchini 2000]
Function in Petroselinum crispum: physiological function (the phenylalanine residue in the catalytic loop region could serve as a signature residue to reliably distinguish plant arylalkylamine and aldehyde synthesizing aromaic amino acid decarboxylases) [Torrens-Spence 2013]
Source tissue in Petroselinum crispum: leaf (activation of the enzyme in leaves of Solanum tuberosum treated with abscisic acid. Leaves of plants grown in the dark and in red light show significantly decreased activity) [Swiedrych 2004b]
Variants in Petroselinum crispum: F346Y (alteration in the primary activity from decarboxylation-deamination to decarboxylation. Mutant retains a small percentage of decarboxylation-deamination activity) [Torrens-Spence 2013]; generation of a chimeric protein composed of Thalictrum flavum tyrosine decarboxylase residues 1300 and Petroselinum crispum romatic acetaldehyde synthase residues 300514. The hybrid enzyme behaves primarily as a wild-type Petroselinum crispum acetaldehyde synthase [Torrens-Spence 2013]
Cloning in Petroselinum crispum: TyrDC-2, expression in Solanum tuberosum leading to an accumulation of tyrosol glucoside in the transgenic potato plants [Landtag 2002]; significant increase in glucose and sucrose and the decrease in starch content are characteristic features of tyrosine decarboxylase overexpressed transgenic tubers of Solanum tubersum [Swiedrych 2004a]
Application in Petroselinum crispum: pharmacology (biosynthesis of pharmaceutically important monoterpenoid indole alkaloids) [Facchini 2000]
Names used in Petroselinum crispum: AADC [Facchini 2000]; L-amino acid decarboxylase [Facchini 2000]; PcTYDC2 [Facchini 2000]; TYDC [Facchini 2000]; tyrosine decarboxylase-2 [Facchini 2000]; TyrDC [Landtag 2002]; TyrDC-2 [Torrens-Spence 2013]

Protein in Locusta migratoria: migratorioides R.F., locust [Nagy 2002]
Natural substrates and products in Locusta migratoria: L-Tyrosine -> Tyramine + CO2 [Nagy 2002]
Substrates and products in Locusta migratoria: L-Dopa -> dopamine + CO2 (16times lower affinity for DOPA than for tyrosine, the decarboxylation of DOPA is inhibited in the presence of the cofactor pyridoxal 5-phosphate by 50-60%, maximum activity towards DOPA in the absence of the cofactor) [Nagy 2002]; L-Tyrosine -> Tyramine + CO2 (16times higher affinity for tyrosine than for DOPA) [Nagy 2002]; not: 5-hydroxytryptophan [Nagy 2002]
Cofactors in Locusta migratoria: pyridoxal 5'-phosphate (cofactor, presence inhibits decarboxylation of DOPA by 50-60%) [Nagy 2002]
Inhibitors (-) in Locusta migratoria: (2S)-2-amino-3-(3-hydroxyphenyl)-2-methylpropanoic acid (IC50: 6.37 mM) [Nagy 2002]; (2S)-2-amino-3-(4-hydroxyphenyl)-2-methylpropanoic acid (IC50: 9.4 mM) [Nagy 2002]; 3-hydroxybenzyl-hydrazine (potent inhibitor, IC50: 0.0004 mM) [Nagy 2002]; alpha-methyl-2,4-dihydroxyphenylalanine (IC50: 1.8 mM) [Nagy 2002]
IC50 in Locusta migratoria: 0.0004 mM for 3-hydroxybenzyl-hydrazine (potent inhibitor, IC50: 0.0004 mM) [Nagy 2002]; 1.8 mM for alpha-methyl-2,4-dihydroxyphenylalanine (IC50: 1.8 mM) [Nagy 2002]; 6.37 mM for (2S)-2-amino-3-(3-hydroxyphenyl)-2-methylpropanoic acid (IC50: 6.37 mM) [Nagy 2002]; 9.4 mM for (2S)-2-amino-3-(4-hydroxyphenyl)-2-methylpropanoic acid (IC50: 9.4 mM) [Nagy 2002]
KM in Locusta migratoria: 0.007 mM for L-tyrosine (pH 7, 32°C) [Nagy 2002]; 0.117 mM for L-Dopa (pH 7, 32°C) [Nagy 2002]
Source tissue in Locusta migratoria: brain (cerebral ganglia) [Nagy 2002]; enzyme activity decreases in the different ganglia in the following order: optic lobes, cerebral ganglia, thoracic ganglia, sub-oesophageal ganglion, abdominal ganglia [Nagy 2002]
Molecular weight in Locusta migratoria: 370000 Da (gel filtration) [Nagy 2002]
pH optimum in Locusta migratoria: 6.8-7.2 [Nagy 2002]
Temperature optimum in Locusta migratoria: 32 °C (assay at) [Nagy 2002]
Purification in Locusta migratoria: partial [Nagy 2002]
Names used in Locusta migratoria: TYR decarboxylase [Nagy 2002]

Protein in Pyrococcus furiosus: mfnA (Q8U1P6) [Lee 2013]
Substrates and products in Pyrococcus furiosus: L-Tyrosine -> Tyramine + CO2 (the enzyme also catalyzes the decarboxylation of L-glutamate and L-asparate with higher efficiency. No activity with D-tyrosine) [Lee 2013]
Cofactors in Pyrococcus furiosus: pyridoxal 5'-phosphate (the ennzyme contains pyridoxal 5'-phosphate) [Lee 2013]
Metals and ions in Pyrococcus furiosus: CaCl2 (activity is dependent on various salts, such as CaCl2, NaCl, KCl, and NaBr, with an optimum concentration of 400 mM) [Lee 2013]; KCl (activity is dependent on various salts, such as CaCl2, NaCl, KCl, and NaBr, with an optimum concentration of 400 mM) [Lee 2013]; NaBr (activity is dependent on various salts, such as CaCl2, NaCl, KCl, and NaBr, with an optimum concentration of 400 mM) [Lee 2013]; NaCl (activity is dependent on various salts, such as CaCl2, NaCl, KCl, and NaBr, with an optimum concentration of 400 mM) [Lee 2013]
KM in Pyrococcus furiosus: 4.45 mM for L-tyrosine (pH 6.0, 75°C) [Lee 2013]
kcat in Pyrococcus furiosus: 2.83 s-1 for L-tyrosine (pH 6.0, 75°C) [Lee 2013]
kcat/KM in Pyrococcus furiosus: 0.37 mM-1 s-1 for L-tyrosine (pH 6.0, 75°C) [Lee 2013]
Subunits in Pyrococcus furiosus: monomer (1 * 410000, SDS-PAGE) [Lee 2013]
Molecular weight in Pyrococcus furiosus: 40000 Da (gel filtration) [Lee 2013]; 41000 Da (SDS-PAGE) [Lee 2013]
pH optimum in Pyrococcus furiosus: 6 [Lee 2013]
pH range in Pyrococcus furiosus: 4-7.5 (pH 4.0: about 40% of maximal activity, pH 7.5: about 45% of maximal activity) [Lee 2013]
Temperature optimum in Pyrococcus furiosus: 75 °C [Lee 2013]
Temperature range in Pyrococcus furiosus: 40-85 °C (40°C: about 50% of maximal activity, 85°C: about 50% of maximal activity) [Lee 2013]
Thermal stability in Pyrococcus furiosus: 90 °C (half-life: 60 min) [Lee 2013]
Cloning in Pyrococcus furiosus: expression in Escherichia coli (DE3) [Lee 2013]
Names used in Pyrococcus furiosus: PF1159 [Lee 2013]

Protein in Rhodiola sachalinensis: TyrDC (Q1KLR8) [Zhang 2011]
Natural substrates and products in Rhodiola sachalinensis: L-Tyrosine -> Tyramine + CO2 [Zhang 2011]
Substrates and products in Rhodiola sachalinensis: L-Dopa -> dopamine + CO2 [Zhang 2011]; L-phenylalanine -> beta-phenylethylamine + CO2 [Zhang 2011]; no substrate: L-tryptophan [Zhang 2011]
KM in Rhodiola sachalinensis: 0.0009 mM for L-tyrosine (pH 7.2, 30°C) [Zhang 2011]; 0.0017 mM for L-Dopa (pH 7.2, 30°C) [Zhang 2011]; 0.0117 mM for L-phenylalanine (pH 7.2, 30°C) [Zhang 2011]
Function in Rhodiola sachalinensis: physiological function (over-expression results in a marked increase of tyrosol and salidroside content in transgenic plants) [Zhang 2011]
Source tissue in Rhodiola sachalinensis: callus (callus tissue culture, high level of transcripts) [Zhang 2011]; leaf (young leaf, low level of transcripts) [Zhang 2011]; root (high level of transcripts) [Zhang 2011]; stem (low level of transcripts) [Zhang 2011]
Subunits in Rhodiola sachalinensis: x * 56800, calculated [Zhang 2011]
Molecular weight in Rhodiola sachalinensis: 56800 Da (x * 56800, calculated) [Zhang 2011]
pI in Rhodiola sachalinensis: 6.2 (calculated) [Zhang 2011]
Cloning in Rhodiola sachalinensis: expression in Escherichia coli [Zhang 2011]
Names used in Rhodiola sachalinensis: TyrDC [Zhang 2011]

Protein in Syringa vulgaris: studied in [Chapple 1986, Facchini 2000]
Natural substrates and products in Syringa vulgaris: L-Tyr -> ? (possibly involved in the pathway of salidroside formation) [Chapple 1986]; L-Tyrosine -> Tyramine + CO2 [Facchini 2000]
Substrates and products in Syringa vulgaris: L-Tyr -> Tyramine + CO2 [Chapple 1986]; L-Dopa -> dopamine + CO2 [Facchini 2000]; exclusive substrate specificity for L-amino acids with either indole or phenol side chains, but not both, inactive toward L-phenylalanine and L-tryptophan [Facchini 2000]
Cofactors in Syringa vulgaris: pyridoxal 5'-phosphate (functional group) [Chapple 1986]; pyridoxal 5'-phosphate [Facchini 2000]
Inhibitors (-) in Syringa vulgaris: alpha-Fluoromethyltyrosine (weak) [Chapple 1986]; L-alpha-Aminooxy-beta-phenylpropionate [Chapple 1986]; L-2-aminoxy-3-phenylpropionate [Facchini 2000]
Source tissue in Syringa vulgaris: cell culture [Chapple 1986]
Purification in Syringa vulgaris: partial [Chapple 1986]
Application in Syringa vulgaris: pharmacology (biosynthesis of pharmaceutically important monoterpenoid indole alkaloids) [Facchini 2000]
Names used in Syringa vulgaris: AADC [Facchini 2000]; L-amino acid decarboxylase [Facchini 2000]; TYDC [Facchini 2000]

Protein in Methanocaldococcus jannaschii: mfnA (Q60358) [Kezmarsky 2005]
Substrates and products in Methanocaldococcus jannaschii: L-aspartate -> 3-aminopropionic acid + CO2 (95% of the activity with L-tyrosine) [Kezmarsky 2005]; L-glutamate -> 4-aminobutyric acid + CO2 (80% of the activity with L-tyrosine) [Kezmarsky 2005]; L-Tyrosine -> Tyramine + CO2 [Kezmarsky 2005]
Cofactors in Methanocaldococcus jannaschii: pyridoxal 5'-phosphate (dependent on) [Kezmarsky 2005]
Inhibitors (-) in Methanocaldococcus jannaschii: hydroxylamine (2 mM, complete inhibition) [Kezmarsky 2005]; O-Methylhydroxylamine (2 mM, complete inhibition) [Kezmarsky 2005]
KM in Methanocaldococcus jannaschii: 1.6 mM for L-tyrosine [Kezmarsky 2005]
Subunits in Methanocaldococcus jannaschii: dimer (2 * 45000, SDS-PAGE) [Kezmarsky 2005]
Molecular weight in Methanocaldococcus jannaschii: 45000 Da (2 * 45000, SDS-PAGE) [Kezmarsky 2005]; 90000 Da (gel filtration) [Kezmarsky 2005]
pH optimum in Methanocaldococcus jannaschii: 7.5-8.5 [Kezmarsky 2005]
Thermal stability in Methanocaldococcus jannaschii: 100 °C (10 min, enzyme retains full activity) [Kezmarsky 2005]; 110 °C (10 min, 68% loss of activity) [Kezmarsky 2005]; 121 °C (10 min, complete loss of activity) [Kezmarsky 2005]
Cloning in Methanocaldococcus jannaschii: transformed into Escherichia coli BL21(DE3) [Kezmarsky 2005]
Names used in Methanocaldococcus jannaschii: MfnA protein [Kezmarsky 2005]

Protein in Hordeum vulgare: studied in [Chapple 1986, Facchini 2000]
Natural substrates and products in Hordeum vulgare: L-Tyrosine -> Tyramine + CO2 [Facchini 2000]
Substrates and products in Hordeum vulgare: L-Tyr -> Tyramine + CO2 [Chapple 1986]; L-Dopa -> dopamine + CO2 [Facchini 2000]; exclusive substrate specificity for L-amino acids with either indole or phenol side chains, but not both, inactive toward L-phenylalanine and L-tryptophan [Facchini 2000]
Cofactors in Hordeum vulgare: pyridoxal 5'-phosphate (functional group) [Chapple 1986]; pyridoxal 5'-phosphate [Facchini 2000]
Inhibitors (-) in Hordeum vulgare: alpha-Fluoromethyl(3,4-dihydroxyphenyl)alanine [Chapple 1986]; alpha-Fluoromethyltyrosine [Chapple 1986]; L-alpha-Aminooxy-beta-phenylpropionate [Chapple 1986]; L-2-aminoxy-3-phenylpropionate [Facchini 2000]
Source tissue in Hordeum vulgare: root (of 2-day-old seedlings) [Chapple 1986]
Application in Hordeum vulgare: pharmacology (biosynthesis of pharmaceutically important monoterpenoid indole alkaloids) [Facchini 2000]
Names used in Hordeum vulgare: AADC [Facchini 2000]; L-amino acid decarboxylase [Facchini 2000]; TYDC [Facchini 2000]

Protein in Drosophila melanogaster: dTdc1; dTdc2 [Cole 2005]; studied in [Blumenthal 2009]
Natural substrates and products in Drosophila melanogaster: L-Tyrosine -> Tyramine + CO2 (flies with a mutation in dTdc2 lack neural tyramine and octopamine and are female sterile due to egg retention. Dtdc2 mutants release eggs into the oviducts but are unable to deposit them) [Cole 2005]; L-Tyrosine -> Tyramine + CO2 [Blumenthal 2009]
Function in Drosophila melanogaster: malfunction (Malpighian tubules isolated from Tdc1f03311 homozygous flies show no significant depolarization of their transepithelial potential or diuresis in response to tyrosine while retaining normal sensitivity to tyramine, the null mutant allele of the neuronal TDC isoform Tdc2 has no effect on either tyrosine or tyramine sensitivity) [Blumenthal 2009]; physiological function (synthesis of tyramine by Tdc1 in the principal cells of the Malpighian tubule is required for physiological responses to tyrosine) [Blumenthal 2009]
Source tissue in Drosophila melanogaster: dTdc1 is expressed nonneurally [Cole 2005]; dTdc2 is expressed neurally [Cole 2005]; malpighian tubule (the non-neuronal isoform of TDC, Tdc1, is expressed in the principal cells of the Malpighian tubule) [Blumenthal 2009]
Variants in Drosophila melanogaster: the mutant allele of Tdc1, Tdc1f03311, reduces expression of the mature Tdc1 transcript by greater than 100fold [Blumenthal 2009]
Cloning in Drosophila melanogaster: cloning of tyrosine decarboxylase gene dTdc1 [Cole 2005]; cloning of tyrosine decarboxylase gene dTdc2 [Cole 2005]
Names used in Drosophila melanogaster: dTdc1 [Cole 2005]; dTdc2 [Cole 2005]; TDC [Cole 2005, Blumenthal 2009]

Protein in Oryza sativa: TYDC (Q6BD07) (cultivar Dongjin) [Lee 2009]; studied in [Park 2009]; TYDC (Q94EE9) [Park 2012]
Natural substrates and products in Oryza sativa: L-Tyrosine -> Tyramine + CO2 [Park 2009]
Substrates and products in Oryza sativa: L-Tyrosine -> Tyramine + CO2 [Lee 2009]
Cofactors in Oryza sativa: pyridoxal 5'-phosphate [Lee 2009]
Source tissue in Oryza sativa: leaf [Lee 2009]; seed [Lee 2009]; endosperm [Park 2009]
Cloning in Oryza sativa: expressed in Oryza sativa transgenic plants under the control of a maize ubiquitin promoter [Lee 2009]; expressed as fusion protein complexed with N-hydroxycinnamoyltransferase in Oryza sativa transgenic seeds [Park 2009]
Application in Oryza sativa: agriculture (expression of tyrosine decarboxylase under the control of a methanol-inducible plant tryptophan decarboxylase promoter and generation of transgenic T2 homozygous rice plants. The plants show normal growth phenotypes with slightly increased levels of tyramine in seeds relative to wild type. Upon treatment with 1% methanol, the transgenic rice leaves produce large amounts of tyramine, whereas no increase in tyramine production is observed in wild-type plants. The methanol-induced accumulation of tyramine in the transgenic rice leaves is inversely correlated with the tyrosine level) [Park 2012]
Names used in Oryza sativa: TYDC [Lee 2009, Park 2009]; P0665A11.14 [Park 2012]

References:
[Allenmark 1978] Allenmark, S.; Servenius, B. Characterization of bacterial L(-)-tyrosine decarboxylase by isoelectric focusing and gel chromatography (1978), J. Chromatogr., 153, 239-245.
[Phan 1983] Phan, A.P.H.; Ngo, T.T.; Lenhoff, H.M. Tyrosine decarboxylase. Spectrophotometric assay and application in determining pyridoxal-5'-phosphate (1983), Appl. Biochem. Biotechnol., 8, 127-133.
[Chapple 1986] Chapple, C.C.S.; Walker, M.A.; Ellis, B.E. Plant tyrosine decarboxylase can be strongly inhibited by L-alpha-aminooxy-beta-phenylpropionate (1986), Planta, 167, 101-105.
[Gugler 1988] Gugler, K.; Funk, C.; Brodelius, P. Elicitor-induced tyrosine decarboxylase in berberine-synthesizing suspension cultures of Thalictrum rugosum (1988), Eur. J. Biochem., 170, 661-666.
[Marques 1988a] Marques, I.A.; Brodelius, P.E. Elicitor-induced L-tyrosine decarboxylase from plant cell suspension cultures (1988), Plant Physiol., 88, 46-51.
[Marques 1988b] Marques, I.A.; Brodelius, P.E. Elicitor-induced L-tyrosine decarboxylase from plant cell suspension cultures (1988), Plant Physiol., 88, 52-55.
[Pamuk 1989] Pamuk, F. Investigation of some properties and glycine inhibition of L-tyrosine decarboxylase from S. faecalis by a pCO2 membrane electrode (1989), Commun. Fac. Sci. Univ. Ank. Ser. C, 35, 103-114.
[Nagy 2002] Nagy, L.; Hiripi, L. Role of tyrosine, DOPA and decarboxylase enzymes in the synthesis of monoamines in the brain of the locust (2002), Neurochem. Int., 41, 9-16.
[Facchini 2000] Facchini, P.J.; Huber-Allanach, K.L.; Tari, L.W. Plant aromatic L-amino acid decarboxylases: evolution, biochemistry, regulation, and metabolic engineering applications (2000), Phytochemistry, 54, 121-138.
[Landtag 2002] Landtag, J.; Baumert, A.; Degenkolb, T.; Schmidt, J.; Wray, V.; Scheel, D.; Strack, D.; Rosahl, S. Accumulation of tyrosol glucoside in transgenic potato plants expressing a parsley tyrosine decarboxylase (2002), Phytochemistry, 60, 683-689.
[Kezmarsky 2005] Kezmarsky, N.D.; Xu, H.; Graham, D.E.; White, R.H. Identification and characterization of a L-tyrosine decarboxylase in Methanocaldococcus jannaschii (2005), Biochim. Biophys. Acta, 1722, 175-182.
[Cole 2005] Cole, S.H.; Carney, G.E.; McClung, C.A.; Willard, S.S.; Taylor, B.J.; Hirsh, J. Two functional but noncomplementing Drosophila tyrosine decarboxylase genes: distinct roles for neural tyramine and octopamine in female fertility (2005), J. Biol. Chem., 280, 14948-14955.
[Swiedrych 2004a] Swiedrych, A.; Stachowiak, J.; Szopa, J. The catecholamine potentiates starch mobilization in transgenic potato tubers (2004), Plant Physiol. Biochem., 42, 103-109.
[Swiedrych 2004b] Swiedrych, A.; Lorenc-Kukula, K.; Skirycz, A.; Szopa, J. The catecholamine biosynthesis route in potato is affected by stress (2004), Plant Physiol. Biochem., 42, 593-600.
[Komprda 2008] Komprda, T.; Burdychova, R.; Dohnal, V.; Cwikova, O.; Sladkova, P.; Dvorackova, H. Tyramine production in Dutch-type semi-hard cheese from two different producers (2008), Food Microbiol., 25, 219-227.
[Torriani 2008] Torriani, S.; Gatto, V.; Sembeni, S.; Tofalo, R.; Suzzi, G.; Belletti, N.; Gardini, F.; Bover-Cid, S. Rapid detection and quantification of tyrosine decarboxylase gene (tdc) and its expression in Gram-positive bacteria associated with fermented foods using PCR-based methods (2008), J. Food Prot., 71, 93-101.
[Lee 2009] Lee, K.; Kang, K.; Park, M.; Park, S.; Back, K. Enhanced octopamine synthesis through the ectopic expression of tyrosine decarboxylase in rice plants (2009), Plant Sci., 176, 46-50.
[Park 2009] Park, S.; Kang, K.; Kim, Y.S.; Back, K. Endosperm-specific expression of tyramine N-hydroxycinnamoyltransferase and tyrosine decarboxylase from a single self-processing polypeptide produces high levels of tyramine derivatives in rice seeds (2009), Biotechnol. Lett., 31, 911-915.
[Lehmann 2009] Lehmann, T.; Pollmann, S. Gene expression and characterization of a stress-induced tyrosine decarboxylase from Arabidopsis thaliana (2009), FEBS Lett., 583, 1895-1900.
[Blumenthal 2009] Blumenthal, E.M. Isoform- and cell-specific function of tyrosine decarboxylase in the Drosophila Malpighian tubule (2009), J. Exp. Biol., 212, 3802-3809.
[Pessione 2009] Pessione, E.; Pessione, A.; Lamberti, C.; Coisson, D.J.; Riedel, K.; Mazzoli, R.; Bonetta, S.; Eberl, L.; Giunta, C. First evidence of a membrane-bound, tyramine and beta-phenylethylamine producing, tyrosine decarboxylase in Enterococcus faecalis: a two-dimensional electrophoresis proteomic study (2009), Proteomics, 9, 2695-2710.
[Park 2012] Park, S.; Lee, K.; Kim, Y.S.; Chi, Y.T.; Shin, J.S.; Back, K. Induced tyramine overproduction in transgenic rice plants expressing a rice tyrosine decarboxylase under the control of methanol-inducible rice tryptophan decarboxylase promoter (2012), Bioprocess Biosyst. Eng., 35, 205-210.
[Torrens-Spence 2013] Torrens-Spence, M.P.; Liu, P.; Ding, H.; Harich, K.; Gillaspy, G.; Li, J. Biochemical evaluation of the decarboxylation and decarboxylation-deamination activities of plant aromatic amino acid decarboxylases (2013), J. Biol. Chem., 288, 2376-2387.
[Liu 2014] Liu, F.; Xu, W.; Du, L.; Wang, D.; Zhu, Y.; Geng, Z.; Zhang, M.; Xu, W. Heterologous expression and characterization of tyrosine decarboxylase from Enterococcus faecalis R612Z1 and Enterococcus faecium R615Z1 (2014), J. Food Prot., 77, 592-598.
[Zhang 2011] Zhang, J.X.; Ma, L.Q.; Yu, H.S.; Zhang, H.; Wang, H.T.; Qin, Y.F.; Shi, G.L.; Wang, Y.N. A tyrosine decarboxylase catalyzes the initial reaction of the salidroside biosynthesis pathway in Rhodiola sachalinensis (2011), Plant Cell Rep., 30, 1443-1453.
[Lee 2013] Lee, E.; Kim, H.; Kim, D.; Kim, Y.; Nam, S.; Kim, B.; Jeon, S. Gene expression and characterization of thermostable glutamate decarboxylase from Pyrococcus furiosus (2013), Biotechnol. Bioprocess Eng., 18, 375-381 .
[Perez 2017] Perez, M.; Ladero, V.; Del Rio, B.; Redruello, B.; de Jong, A.; Kuipers, O.; Kok, J.; Martin, M.C.; Fernandez, M.; Alvarez, M.A. The relationship among tyrosine decarboxylase and agmatine deiminase pathways in Enterococcus faecalis (2017), Front. Microbiol., 8, 2107 .